UDP-N-acetyl-alpha-D-glucosamine biosynthesis in Chromobacterium violaceum (strain ATCC 12472 / DSM 30191 / JCM 1249 / CCUG 213 / NBRC 12614 / NCIMB 9131 / NCTC 9757 / MK)

Class: Nucleotide-sugar biosynthesis

Sub-pathway: N-acetyl-alpha-D-glucosamine 1-phosphate from alpha-D-glucosamine 6-phosphate (route II)
Step 2 of 2: Bifunctional protein GlmU, gene glmU (CV_0674), UniProt Q7MBG1, EC 2.7.7.23, 2.3.1.157
  alpha-D-glucosamine 1-phosphate + acetyl-CoA = N-acetyl-alpha-D-glucosamine 1-phosphate + CoA + H(+) [RHEA:13725]
  N-acetyl-alpha-D-glucosamine 1-phosphate + UTP + H(+) = UDP-N-acetyl-alpha-D-glucosamine + diphosphate [RHEA:13509]
  Cofactors: Mg(2+)
  Location: Cytoplasm
  Function: Catalyzes the last two sequential reactions in the de novo biosynthetic pathway for UDP-N-acetylglucosamine (UDP-GlcNAc). The C-terminal domain catalyzes the transfer of acetyl group from acetyl coenzyme A to glucosamine-1-phosphate (GlcN-1-P) to produce N-acetylglucosamine-1-phosphate (GlcNAc-1-P), which is converted into UDP-GlcNAc by the transfer of uridine 5-monophosphate (from uridine 5-triphosphate), a reaction catalyzed by the N-terminal domain.
  Evidence for the pathway: by sequence model

Sub-pathway: UDP-N-acetyl-alpha-D-glucosamine from N-acetyl-alpha-D-glucosamine 1-phosphate
Step 1 of 1: Bifunctional protein GlmU, gene glmU (CV_0674), UniProt Q7MBG1, EC 2.7.7.23, 2.3.1.157
  alpha-D-glucosamine 1-phosphate + acetyl-CoA = N-acetyl-alpha-D-glucosamine 1-phosphate + CoA + H(+) [RHEA:13725]
  N-acetyl-alpha-D-glucosamine 1-phosphate + UTP + H(+) = UDP-N-acetyl-alpha-D-glucosamine + diphosphate [RHEA:13509]
  Cofactors: Mg(2+)
  Location: Cytoplasm
  Function: Catalyzes the last two sequential reactions in the de novo biosynthetic pathway for UDP-N-acetylglucosamine (UDP-GlcNAc). The C-terminal domain catalyzes the transfer of acetyl group from acetyl coenzyme A to glucosamine-1-phosphate (GlcN-1-P) to produce N-acetylglucosamine-1-phosphate (GlcNAc-1-P), which is converted into UDP-GlcNAc by the transfer of uridine 5-monophosphate (from uridine 5-triphosphate), a reaction catalyzed by the N-terminal domain.
  Evidence for the pathway: by sequence model
